# Tissue alpha-L-fucosidase (gene FUCA1, UniProt Q2KIM0, BMDBP00634)

Organism: Bos taurus
Type: enzyme
EC: 3.2.1.51
General function: Carbohydrate transport and metabolism
Specific function: Alpha-L-fucosidase is responsible for hydrolyzing the alpha-1,6-linked fucose joined to the reducing-end N-acetylglucosamine of the carbohydrate moieties of glycoproteins.

## Associated metabolites
L-Fucose